Enzyme: RHEBL1
Organism: Homo sapiens
Modification: phosphorylation
Protein name: GTPase RhebL1

Substrates and sites (the sources may list a subunit or partner of the modifying enzyme):
- AKT1: Ser473 [HPRD, KEA, PhosphoSite, phosphoELM; PMID 16098514]
- EIF4EBP1: Ser65 [HPRD, KEA, PhosphoSite, phosphoELM; PMID 11777913, 17287340, 18669648, 18767875, 19651622, 19664995, 20068231, 16098514]